A KEGG ortholog group

[Pathways]
Cell cycle (map04110)
Oocyte meiosis (map04114)

[Diseases]
Chronic atrial and intestinal dysrhythmia (H02122)

[Functional classification]
KEGG Orthology (KO) > Brite Hierarchies > Protein families: genetic information processing > Chromosome and associated proteins
Chromosome and associated proteins > Eukaryotic type > Centromeric chromatin formation proteins > Other centromeric chromatin formation proteins > Shugoshin

The ortholog described above: shugoshin-like 1
KEGG ortholog K11580
Symbol: SGOL1

[Genes in model organisms]
Homo sapiens (human): SGO1
Mus musculus (house mouse): Sgo1
Rattus norvegicus (rat): Sgo1
Danio rerio (zebrafish): sgo1

[References]
Xu Z et al. Structure and function of the PP2A-shugoshin interaction. Mol Cell 35:426-41 (2009) doi:10.1016/j.molcel.2009.06.031
Fu G et al. Phosphorylation of human Sgo1 by NEK2A is essential for chromosome congression in mitosis. Cell Res 17:608-18 (2007) doi:10.1038/cr.2007.55
